Caption: Overview of erythritol synthesis from glycerol in the yeast Y. lipolytica. Erythrose reductase (ER) is shown in red, other enzymes are shown in blue. The green arrows indicate the involvement in the pentose phosphate pathway. Erythrose reductase is responsible for the last reaction in the erythritol synthesis pathway, resulting in the conversion of erythrose to erythritol.
Paper: The Overexpression of YALI0B07117g Results in Enhanced Erythritol Synthesis from Glycerol by the Yeast Yarrowia lipolytica. Mateusz Szczepańczyk, et al. Molecules. 2021 Dec;26(24):7549. PMC8705655, F1
Pathway figure: Overexpression of YALI0B07117g Results in Enhanced Erythritol Synthesis from Glycerol by the Yeast Yarrowia lipolytica
